Category: BET3
Organism: Homo sapiens
Source: UniProt family, subfamily

Members (5):
- TRAPPC3, TRAPPC3L, TRAPPC5, TRAPPC6A, TRAPPC6B